11-deoxycorticosterone ketol-isomerase
KEGG reaction R04165

Equation:
11-Deoxycorticosterone <=> 20-Hydroxy-3-oxopregn-4-en-21-al

Compounds:
- 11-Deoxycorticosterone (C03205, C21H30O3)
- 20-Hydroxy-3-oxopregn-4-en-21-al (C04108, C21H30O3)

Substrate-product pairs:
- 11-Deoxycorticosterone / 20-Hydroxy-3-oxopregn-4-en-21-al (RC01092)

Enzymes:
- corticosteroid side-chain-isomerase (EC 5.3.1.21)

Cross-references:
- RHEA: 17864
